1,6-dinitropyrene
Cricetulus griseus, Comparative Toxicogenomics Database, MeSH C033309

1,6-dinitropyrene results in increased mutagenesis of gene:
- HPRT1 (PMID 6681862)
